Proposed mechanisms underpinning the beneficial neurological action of glucagon-like peptide-1 (GLP-1) receptor (R) agonists
A New Treatment Strategy for Parkinson's Disease through the Gut–Brain Axis. Dong Seok Kim, et al. Cell Transplant. 2017 Sep;26(9):1560-1571. PMC5680957, F1

Proposed mechanisms underpinning the beneficial neurological action of glucagon-like peptide-1 (GLP-1) receptor (R) agonists. The GLP-1R, a class B1 G-protein-coupled receptor, is present on numerous cells within the nervous system—including throughout the brain on multiple types of neurons as well as on astrocytes and microglia. GLP-1, chiefly generated by L cells within the gastrointestinal tract, is also produced by select preproglucagon neurons that are primarily localized to the nucleus of the solitary tract within the hind brain—providing projections to extensive brain areas. Notably, GLP-1 appears also be generated by M2 microglia to potentially provide reparative/anti-inflammatory actions. Endogenous GLP-1 and/or long-acting GLP-1 agonists gaining access to the brain can provide neurotrophic/protective actions that are mediated via GLP-1R binding and activation (as such actions are lost in the presence of GLP-1R antagonists and in GLP-1R knockout studies,,). Stimulation of the GLP-1R results to a rapid rise in intracellular cAMP levels, which then activates protein kinase A and phosphoinositide 3-kinase (PI3K); phosphorylating and activating a variety of downstream signalling pathways. These can be broadly subdivided into 2 divisons: the mitogen-associated protein kinase/extracellular signal–regulated kinase and PI3K/protein kinase B pathways. These modulate multiple intracellular events including augmenting protein synthesis, cellular proliferation (neurogenesis), mitochondrial biogenesis and inhibiting apoptosis, inflammation, and protein aggregation. Both singly and in combination these pathways can lead to improved cell survival and a more robust cellular phenoype. cAMP, cyclic AMP; CREB, cAMP response element-binding protein; FoxO1/O3, forkhead box O1/O3; GSK-3β, glycogen synthase 3 β; mTOR, mammalian target of rapamycin; NF-κB, nuclear factor kappa-light-chain-enhancer of activated B cells.

Candidate Homo sapiens genes, from OCR of the figure and alias matching: GLP1R, PRKACA, FOXO1, MTOR, PRKAR1A, PRKAR1B, PRKAR2A, PRKAR2B, PRKACB, PRKACG, CREB1, CREB3, CREB5, CREB3L1, CREB3L2, CREB3L3, CREB3L4, CREM, ATF1, ATF2, AKT1, AKT2, AKT3, NFKB1, RELA, RELB, REL, NFKB2, FOXG1, FOXH1, FOXM1, FOXQ1, FOXS1, FOXA1, FOXA2, FOXA3, FOXB1, FOXB2, FOXC1, FOXC2, FOXD1, FOXD2, FOXD3, FOXD4, FOXE1, FOXE3, FOXF1, FOXF2, FOXI1, FOXI2, FOXI3, FOXJ1, FOXJ2, FOXJ3, FOXK1, FOXK2, FOXL1, FOXL2, FOXN1, FOXN2, FOXN3, FOXN4, FOXO3, FOXO4, FOXO6, FOXP1, FOXP2, FOXP3, FOXP4, FOXR1, FOXR2, FOXD4L1, FOXD4L3, FOXD4L4, FOXD4L5, FOXD4L6, MAPK1, MAPK3, MAPK11, MAPK12, MAPK13, MAPK14, MAPK8, MAPK9, MAPK10, GSK3A, GSK3B, GCG, ZGLP1
